TP53-MDM2-MDM4 transcription regulation complex
Organism: Homo sapiens
Complex Portal accession: CPX-6093
Also called: TP53-MDM2 complex

Transcriptional repressor complex, formation of which inhibits the ability of TP53/p53 to induce cell cycle arrest. The mechanism of action is primarily through the ubiquitinylation of p53, a critical step in mediating its degradation by nuclear and cytoplasmic proteasomes, and by directly inhibiting p53 transactivation capacity and by promoting the nuclear export of p53.

Properties: MDM4 and MDM2 heterodimerization via their C-terminal ring domains, facilitating MDM2 to degrade p53, stabilizing MDM2 by inhibiting its auto-ubiquitination. The MDM/p53 interaction involves the DNA-binding domain of p53 binding to the acidic domain of MDM2/4 and the N-terminal transactivation domain of p53 interacts with the N-terminal domain of MDM2.4.

Gene Ontology: transcription repressor complex (GO:0017053); negative regulation of transcription, DNA-templated (GO:0045892); ubiquitin protein ligase activity (GO:0061630)

Components:
- MDM4 (Protein Mdm4, UniProt O15151)
- TP53 (Cellular tumor antigen p53, UniProt P04637)
- MDM2 (E3 ubiquitin-protein ligase Mdm2, UniProt Q00987)

EC: 2.3.2.27
Evidence: biological system reconstruction evidence based on inference from background scientific knowledge used in manual assertion (ECO:0005547)
References: PMID 30689920, PMID 14707283